Curated chemical-gene interactions, Comparative Toxicogenomics Database
Organism: Homo sapiens

The compound analog results in increased expression of protein modified form:
- ATM, H2AX, JUN, TP53 (PMID 26630137)

The compound analog results in increased expression of protein:
- BAX (PMID 26630137)

The compound analog results in decreased expression of protein:
- CASP3 (PMID 26630137)

The compound analog results in increased cleavage of protein:
- PARP1 (PMID 26630137)

Interactions in context:
- 2-morpholin-4-yl-6-thianthren-1-yl-pyran-4-one inhibits the reaction [the compound analog results in increased expression of ATM protein modified form] (PMID 26630137)
- Dicumarol inhibits the reaction [the compound analog results in increased expression of ATM protein modified form] (PMID 26630137)
- 2-morpholin-4-yl-6-thianthren-1-yl-pyran-4-one inhibits the reaction [the compound analog results in decreased expression of CASP3 protein] (PMID 26630137)
- Acetylcysteine inhibits the reaction [the compound analog results in decreased expression of CASP3 protein] (PMID 26630137)
- Dicumarol inhibits the reaction [the compound analog results in decreased expression of CASP3 protein] (PMID 26630137)
- pifithrin inhibits the reaction [the compound analog results in decreased expression of CASP3 protein] (PMID 26630137)
- pyrazolanthrone inhibits the reaction [the compound analog results in decreased expression of CASP3 protein] (PMID 26630137)
- pyrazolanthrone inhibits the reaction [the compound analog results in increased expression of JUN protein modified form] (PMID 26630137)
- NQO1 protein results in increased metabolism of and results in increased susceptibility to the compound (PMID 9865924)
- NQO1 protein results in increased reduction of the compound (PMID 17256129)
- NQO1 protein results in increased reduction of and results in increased activity of the compound (PMID 17015278)
- POR protein results in increased reduction of the compound (PMID 17256129)
- POR protein results in increased reduction of and results in increased activity of the compound (PMID 17015278)
- the compound analog results in increased expression of and results in increased cleavage of TP53 protein (PMID 26630137)
- 2-morpholin-4-yl-6-thianthren-1-yl-pyran-4-one inhibits the reaction [the compound analog results in increased expression of TP53 protein] (PMID 26630137)
- 2-morpholin-4-yl-6-thianthren-1-yl-pyran-4-one inhibits the reaction [the compound analog results in increased expression of TP53 protein modified form] (PMID 26630137)
- Dicumarol inhibits the reaction [the compound analog results in increased expression of TP53 protein] (PMID 26630137)
- Dicumarol inhibits the reaction [the compound analog results in increased expression of TP53 protein modified form] (PMID 26630137)
- pyrazolanthrone inhibits the reaction [the compound analog results in increased expression of TP53 protein] (PMID 26630137)
- pyrazolanthrone inhibits the reaction [the compound analog results in increased expression of TP53 protein modified form] (PMID 26630137)

Effects on cell and tissue processes:
- the compound analog results in increased activation of protein kinase B activity, in Lung, Cell Line, Tumor (PMID 26630137)
- the compound analog results in increased positive regulation of apoptotic process, in Lung, Cell Line, Tumor (PMID 26630137)
- 2-morpholin-4-yl-6-thianthren-1-yl-pyran-4-one inhibits the reaction [the compound analog results in increased positive regulation of apoptotic process], in Lung, Cell Line, Tumor (PMID 26630137)
- Acetylcysteine inhibits the reaction [the compound analog results in increased positive regulation of apoptotic process], in Lung, Cell Line, Tumor (PMID 26630137)
- benzoylcarbonyl-aspartyl-glutamyl-valyl-aspartyl-fluoromethyl ketone inhibits the reaction [the compound analog results in increased positive regulation of apoptotic process], in Lung, Cell Line, Tumor (PMID 26630137)
- benzyloxycarbonyl-valyl-alanyl-aspartyl-fluoromethane analog inhibits the reaction [the compound analog results in increased positive regulation of apoptotic process], in Lung, Cell Line, Tumor (PMID 26630137)
- Dicumarol inhibits the reaction [the compound analog results in increased positive regulation of apoptotic process], in Lung, Cell Line, Tumor (PMID 26630137)
- N,N'-diphenyl-4-phenylenediamine inhibits the reaction [the compound analog results in increased positive regulation of apoptotic process], in Lung, Cell Line, Tumor (PMID 26630137)
- pifithrin inhibits the reaction [the compound analog results in increased positive regulation of apoptotic process], in Lung, Cell Line, Tumor (PMID 26630137)
- pyrazolanthrone inhibits the reaction [the compound analog results in increased positive regulation of apoptotic process], in Lung, Cell Line, Tumor (PMID 26630137)
- 2-(4-morpholinyl)-8-phenyl-4H-1-benzopyran-4-one promotes the reaction [the compound analog results in increased positive regulation of cell death], in Lung, Cell Line, Tumor (PMID 26630137)
- the compound analog results in increased positive regulation of ERK1 and ERK2 cascade, in Lung, Cell Line, Tumor (PMID 26630137)
- the compound analog results in increased positive regulation of JNK cascade, in Lung, Cell Line, Tumor (PMID 26630137)
- the compound analog results in increased positive regulation of p38MAPK cascade, in Lung, Cell Line, Tumor (PMID 26630137)

Compound: 2,5-diaziridinyl-3-(hydroxymethyl)-6-methyl-1,4-benzoquinone (MeSH C117776)
